EC 3.2.1.58: glucan 1,3-beta-glucosidase (BRENDA) (part 2 of 6)
Reaction: (Glcbeta(1-3))n + H2O = (Glcbeta(1-3))n-1 + alpha-D-glucopyranose

Substrates and products (continued):
- 4-nitrophenyl beta-D-xylopyranoside + H2O -> 4-nitrophenol + D-xylose (31% of the activity with 4-nitrophenyl-beta-D-glucopyranoside); Komagataella pastoris, Komagataella pastoris X-33 [Xu 2006]
- 4-nitrophenyl-alpha-L-arabinofuranoside + H2O -> 4-nitrophenol + L-arabinofuranose; Cellulomonas fimi, Cellulomonas fimi ATCC 484 [Yang 2015]
- 4-nitrophenyl-N-acetyl-beta-D-glucosaminide + H2O -> 4-nitrophenol + N-acetyl-beta-D-glucosaminide; Lentinula edodes [Konno 2014]
- amygdalin + H2O -> ? (82.2% of the activity with laminarin); Komagataella pastoris, Komagataella pastoris X-33 [Xu 2006]
- amygdalin + H2O -> D-glucose + ? (63% of the activity with laminarin); Meyerozyma caribbica [Lim 2016]
- arbutin + H2O -> D-glucose + ?; Wickerhamomyces anomalus, Wickerhamomyces anomalus AS1 [Schwentke 2014]
- avicel + H2O -> ?; Pythium insidiosum [Keeratijarut 2015]
- barley beta-(1->3)-glucan + H2O -> ?; Pyrenophora tritici-repentis [Fu 2013]
- barley beta-glucan + H2O -> D-glucose + ? (7.4% of the activity with laminarin); Arcopilus cupreus, Arcopilus cupreus Ame [Jiang 2017a, Jiang 2017b]
- beta-1,3-glucan + H2O -> ?; Penicillium sp. KH10 [Ooi 2009]
- beta-D-glucose-1,3-beta-D-glucose-1,3-beta-D-glucose-1,3-beta-D-glucose-1,3-beta-D-glucoside + H2O -> ?; Trichoderma viride [Kulminskaya 2001]
- beta-D-glucose-1,3-beta-D-glucose-1,3-beta-D-glucose-1,3-beta-D-glucose-beta-D-glucose-1,3-beta-D-glucoside + H2O -> ?; Trichoderma viride [Kulminskaya 2001]
- beta-D-glucose-1,3-beta-D-glucose-1,3-beta-D-glucose-1,3-beta-D-glucoside + H2O -> ?; Trichoderma viride [Kulminskaya 2001]
- beta-D-glucose-1,3-beta-D-glucose-1,3-beta-D-glucoside + H2O -> ?; Trichoderma viride [Kulminskaya 2001]
- beta-D-glucose-1,3-beta-D-glucoside + H2O -> ?; Trichoderma viride [Kulminskaya 2001]
- beta-D-glucose-beta-D-glucose-1,3-beta-D-glucose-1,3-beta-D-glucose-beta-D-glucose-1,3-beta-D-glucoside + H2O -> ?; Trichoderma viride [Kulminskaya 2001]
- carboxymethylpachyman + H2O -> D-glucose; Trichoderma reesei [Bamforth 1980]
- cellobiose + H2O -> 2 D-glucose; Saccharomyces cerevisiae, Gossypium hirsutum, Coccidioides immitis, Hordeum vulgare, Wickerhamomyces anomalus, Wickerhamomyces anomalus AS1 [Cenamor 1987, Bucheli 1985, Kruse 1992, Kotake 1997, Schwentke 2014]
- cellobiose + H2O -> 2 D-glucose (product: 62% of the activity with laminaribiose); Rhizomucor miehei [Guo 2015]
- cellobiose + H2O -> ? (3% of activity compared to laminaran); Saccharomyces cerevisiae [Suzuki 2001]
- cellodextrin + H2O -> D-glucose; Helix pomatia [Marshall 1975]
- cellotetraose + H2O -> D-glucose + ?; Zea mays, Hordeum vulgare [Huber 1982, Kotake 1997]
- cellotetraose + H2O -> D-glucose + ? (product: 64% of the activity with laminaribiose); Rhizomucor miehei [Guo 2015]
- cellotriose + H2O -> ?; Hordeum vulgare [Kotake 1997]
- cellotriose + H2O -> D-glucose + ? (product: 67% of the activity with laminaribiose); Rhizomucor miehei [Guo 2015]
- CM-cellulose + H2O -> D-glucose (very weak hydrolysis); Helix pomatia [Marshall 1975]
- CM-pachyman + H2O -> D-glucose; Acremonium persicinum [Pitson 1995]
- CM-pachyman + H2O -> D-glucose (very weak hydrolysis); Euglena gracilis [Barras 1969a]
- curdlan + H2O -> ?; Trichoderma harzianum, Porodisculus pendulus, Acremonium persicinum, Trichoderma viride, Lentinula edodes, Lentinula edodes SR-1 [Kitamoto 1987, Iwamuro 1985, Pitson 1995, Kulminskaya 2001, Konno 2014]
- curdlan + H2O -> D-glucose + ? (14% of the activity with laminarin from Laminaria digitata); Phanerodontia chrysosporium [Kawai 2006]
- esculin + H2O -> ? (24.2% of the activity with laminarin); Komagataella pastoris, Komagataella pastoris X-33 [Xu 2006]
- esculin + H2O -> D-glucose + 4-hydroxyphenol; Wickerhamomyces anomalus, Wickerhamomyces anomalus AS1 [Schwentke 2014]
- gentiobiose + H2O -> ? (21% of activity compared to laminaran); Saccharomyces cerevisiae [Suzuki 2001]
- gentiobiose + H2O -> D-glucose; Helix pomatia, Schizosaccharomyces japonicus, Gossypium hirsutum, Porodisculus pendulus, Hordeum vulgare [Marshall 1975, Fleet 1975, Bucheli 1985, Iwamuro 1985, Kotake 1997]
- gentobiose + H2O -> 2 D-glucose; Wickerhamomyces anomalus, Wickerhamomyces anomalus AS1 [Schwentke 2014]
- gentobiose + H2O -> 2 D-glucose (product: 52% of the activity with laminaribiose); Rhizomucor miehei [Guo 2015]
- glucan + H2O -> D-glucose + gentiobiose (Achlya neutral glucan); Achlya bisexualis [Xin Du; Mullins 1999]
- glucan + H2O -> D-glucose + gentiobiose (Acremonium persicinum extracellular glucan); Acremonium persicinum [Pitson 1995]
- glucan + H2O -> D-glucose + gentiobiose (Avena caryopsis glucan); Zea mays [Huber 1982]
- glucan + H2O -> D-glucose + gentiobiose (Claviceps glucan); Euglena gracilis [Barras 1969a]
- glucan + H2O -> D-glucose + gentiobiose (Claviceps glucan; product: and laminaribiose); Basidiomycota, Basidiomycota QM806 [Ryan 1987]
- glucan + H2O -> D-glucose + gentiobiose (Ganoderma applanatum glucan); Basidiomycota, Basidiomycota QM806 [Nanjo 1984]
- glucan + H2O -> D-glucose + gentiobiose (Sclerotium rolfsii glucan); Basidiomycota, Basidiomycota QM806 [Nanjo 1984]
- glucan + H2O -> D-glucose + gentiobiose (barley beta-glucan); Euglena gracilis, Hordeum vulgare [Barras 1969a, Kotake 1997]
- glucan + H2O -> D-glucose + gentiobiose (barley beta-glucan; product: D-glucose only); Helix pomatia [Marshall 1975]
- glucan + H2O -> D-glucose + gentiobiose (extracted and commerical barley beta-glucan); Hordeum vulgare [Kotake 1997]
- glucan + H2O -> D-glucose + gentiobiose (oat beta-glucan); Euglena gracilis [Barras 1969a]
- glucan + H2O -> D-glucose + gentiobiose (oat beta-glucan; product: D-glucose only); Helix pomatia [Marshall 1975]
- glucan + H2O -> D-glucose + gentiobiose (yeast glucan); Euglena gracilis, Fungi imperfecti, Acremonium persicinum [Barras 1969a, Nagasaki 1977, Pitson 1995]
- glucan + H2O -> D-glucose + gentiobiose (yeast glucan; product: D-glucose only); Helix pomatia [Marshall 1975]
- glucan + H2O -> D-glucose + gentiobiose (yeast glucan; product: and laminaribiose); Basidiomycota, Basidiomycota QM806 [Ryan 1987]
- laminaran + H2O -> ?; Saccharomyces cerevisiae [Suzuki 2001]
- laminaran + H2O -> D-glucose + ? (at pH 5.0, strictly specific for laminaran and laminarioligosaccharides, with a strict exo mode of action, with glucose being the sole reaction product even at the initial stages of hydrolysis); Rasamsonia emersonii [OConnell 2011]
- laminaran + H2O -> D-glucose + gentiobiose + gentiotriose; Neurospora crassa, Gossypium hirsutum, Coccidioides immitis [Hiura 1986, Bucheli 1985, Kruse 1992]
- laminaran + H2O -> D-glucose + gentiobiose + gentiotriose (67% of the activity with laminaribiose); Rhizomucor miehei [Guo 2015]
- laminaran + H2O -> D-glucose + gentiobiose + gentiotriose (from Eisenia bicyclis); Basidiomycota, Basidiomycota QM806 [Nanjo 1984]
- laminaran + H2O -> D-glucose + gentiobiose + gentiotriose (product: almost all D-glucose); Porodisculus pendulus [Iwamuro 1985]
- laminaribiose + H2O -> 2 D-glucose; Rhizomucor miehei, Arcopilus cupreus [Guo 2015, Jiang 2017b]
- laminaribiose + H2O -> 2 D-glucose (best substrate; product: the enzyme additioinally has transglycosylation activity, producing laminaritriose from laminaribiose); Coprinopsis cinerea, Coprinopsis cinerea ATCC MYA-4618 [Zhou 2015a]
- laminaribiose + H2O -> 2 D-glucose (product: complete hydrolysis within 2 h to yield glucose); Arcopilus cupreus, Arcopilus cupreus Ame [Jiang 2017a]
- laminaribiose + H2O -> ?; Abracris flavolineata [Genta 2007]
- laminaribiose + H2O -> ? (376% of activity compared to laminaran); Saccharomyces cerevisiae [Suzuki 2001]
- laminaribiose + H2O -> D-glucose; Helix pomatia, Trichoderma harzianum, Gossypium hirsutum, Porodisculus pendulus, Acremonium persicinum, Hordeum vulgare, Phanerodontia chrysosporium [Marshall 1975, Kitamoto 1987, Bucheli 1985, Iwamuro 1985, Pitson 1995, Kotake 1997, Kawai 2004]
- laminaribiose -> 6-O-glucosyl-laminaribiose (transglycosylation); Phanerodontia chrysosporium [Kawai 2004]
- laminariheptaose + H2O -> ?; Acremonium persicinum, Hordeum vulgare [Pitson 1995, Kotake 1997]
- laminarihexaose + 4 H2O -> 4 D-glucose + laminaribiose; Coprinopsis cinerea, Coprinopsis cinerea ATCC MYA-4618 [Zhou 2015a]
- laminarihexaose + 5 H2O -> 6 D-glucose; Coprinopsis cinerea, Coprinopsis cinerea ATCC MYA-4618 [Zhou 2015a]
- laminarihexaose + H2O -> ?; Candida albicans [Moura-Tamames 2009]
- laminarihexaose + H2O -> ? (highest activity); Coprinopsis cinerea, Coprinopsis cinerea ATCC 56838 [Zhou 2015b]
- laminarihexaose + H2O -> D-glucose + ?; Thermochaetoides thermophila, Thermochaetoides thermophila DSM 1495 [Papageorgiou 2017]
- laminarihexaose + H2O -> D-glucose + laminarioligosaccharides; Trichoderma harzianum, Porodisculus pendulus, Fungi imperfecti, Acremonium persicinum, Hordeum vulgare [Kitamoto 1987, Iwamuro 1985, Nagasaki 1977, Pitson 1995, Kotake 1997]
- laminarin + H2O -> ?; Trichoderma viride, Trichoderma asperellum, Chaetomium sp., Acremonium blochii, Acremonium blochii C59, Pythium insidiosum [Kulminskaya 2001, Bara 2003, Sun 2006, Martin 2006, Marcello 2008, Keeratijarut 2015]
- laminarin + H2O -> ? (active site glutamate residue); Cyberlindnera saturnus [Peng 2011]
- laminarin + H2O -> ? (from Laminaria digitata or Eisenia bicyclis); Penicillium sp. KH10 [Ooi 2009]
- laminarin + H2O -> ? (from Laminarium digitatum); Rhizoctonia solani [Vijayendra 2009]
- laminarin + H2O -> ? (the purified native enzyme can convert laminarin into monosaccharides and disaccharides, but has no killer toxin activity); Cyberlindnera saturnus [Peng 2009]
- laminarin + H2O -> beta-D-glucose + gentiobiose (lowest activity); Coprinopsis cinerea [Zhou 2015b]
- laminarin + H2O -> beta-D-glucose + laminaribiose (61% beta-D-glucose + 39% laminaribiose); Abracris flavolineata [Genta 2007]
- laminarin + H2O -> D-glucose + ?; Komagataella pastoris, Komagataella pastoris X-33, Thermochaetoides thermophila, Thermochaetoides thermophila CT2, Paenibacillus ehimensis, Paenibacillus ehimensis IB-X-b, Candida albicans, Arcopilus cupreus, Arcopilus cupreus Ame, Meyerozyma caribbica, Thermochaetoides thermophila DSM 1495 [Xu 2006, Li 2007, Aktuganov 2008, Patrick 2010, Jiang 2017a, Lim 2016, Jiang 2017b, Papageorgiou 2017]
- laminarin + H2O -> D-glucose + ? (activity with laminaran from Eisnia bicyclic is 4% of the activity with laminarin from Laminaria digitata); Phanerodontia chrysosporium [Kawai 2006]
- laminarin + H2O -> D-glucose + ? (product: glucose is the sole hydrolysis product); Wickerhamomyces anomalus, Wickerhamomyces anomalus AS1 [Schwentke 2014]
- laminarin + H2O -> D-glucose + laminaribiose + gentiobiose + oligosaccharides + laminaritriose; Atriplex littoralis, Streptomyces sp. 1228, Euglena gracilis, Paraphaeosphaeria minitans, Basidiomycota, Basidiomycota QM806, Saccharomyces cerevisiae, Trichoderma harzianum, Candida albicans, Valerianella locusta, Strongylocentrotus purpuratus, Streptomyces murinus, Achlya bisexualis, Aspergillus phoenicis, Hordeum vulgare [Boucaud 1987, Bielecki 1984, Barras 1969b, Jones 1974, Nelson 1975, Nebreda 1986, Ramirez 1989, Kitamoto 1987, Molina 1987, Jeffcoat 1987, Lienart 1985, Talbot 1982, Yokotsuka 1978, Xin Du; Mullins 1999, Lorito 1994, Kasahara 1992, Hrmova 1996, Kotake 1997]
- laminarin + H2O -> D-glucose + laminaribiose + gentiobiose + oligosaccharides + laminaritriose (oxidized laminarin, reduced laminarin; product: different combinations and amounts of following products: D-glucose (main product), laminaribiose, gentiobiose, oligosaccharides, laminaritriose); Acremonium persicinum [Pitson 1995]
- laminarin + H2O -> D-glucose + laminaribiose + gentiobiose + oligosaccharides + laminaritriose (product: different combinations and amounts of following products: D-glucose (main product), laminaribiose, gentiobiose, oligosaccharides, laminaritriose); Euglena gracilis, Saccharomyces cerevisiae, Schizosaccharomyces japonicus, Candida albicans, Basidiomycota, Basidiomycota QM806, Zea mays, Kluyveromyces aestuarii, Fungi imperfecti, Cyberlindnera jadinii [Barras 1969a, Cortat 1972, Fleet 1975, Molina 1989, Ryan 1987, Cenamor 1987, Sanchez 1982a, Huber 1982, Huber 1981, Lachance 1977, Nagasaki 1977, Villa 1976]
- laminarin + H2O => D-glucose + laminaribiose + gentiobiose + oligosaccharides + laminaritriose (product: different combinations and amounts of following products: D-glucose (main product), laminaribiose, gentiobiose, oligosaccharides, laminaritriose); Helix pomatia [Marshall 1975]
- laminaripentaose + 3 H2O -> 3 D-glucose + laminaribiose; Coprinopsis cinerea, Coprinopsis cinerea ATCC MYA-4618 [Zhou 2015a]
- laminaripentaose + 4 H2O -> 4 D-glucose; Coprinopsis cinerea [Zhou 2015a]
- laminaripentaose + H2O -> ?; Phanerodontia chrysosporium, Abracris flavolineata, Candida albicans, Coprinopsis cinerea, Coprinopsis cinerea ATCC 56838 [Kawai 2004, Genta 2007, Moura-Tamames 2009, Zhou 2015b]
- laminaripentaose + H2O -> D-glucose + ?; Rhizoctonia solani [Vijayendra 2009]
- laminaripentaose + H2O -> D-glucose + laminaribiose + laminaritriose + laminaritetraose; Trichoderma harzianum, Porodisculus pendulus, Fungi imperfecti, Acremonium persicinum, Hordeum vulgare [Kitamoto 1987, Iwamuro 1985, Nagasaki 1977, Pitson 1995, Kotake 1997]
- laminaripentaose + H2O -> D-glucose + laminaribiose + laminaritriose + laminaritetraose (118% of the activity with laminaran); Rasamsonia emersonii [OConnell 2011]
- laminaripentaose + H2O -> D-glucose + laminaribiose + laminaritriose + laminaritetraose (product: different combinations and amount of these products, depending on organism); Euglena gracilis, Naganishia diffluens, Helix pomatia [Barras 1969a, Dabbagh 1974, Marshall 1975]
- laminaritetraose + 2 H2O -> 2 D-glucose + laminaribiose; Coprinopsis cinerea, Coprinopsis cinerea ATCC MYA-4618 [Zhou 2015a]
- laminaritetraose + 3 H2O -> 4 D-glucose; Coprinopsis cinerea, Coprinopsis cinerea ATCC MYA-4618 [Zhou 2015a]
- laminaritetraose + H2O -> ?; Phanerodontia chrysosporium, Abracris flavolineata, Candida albicans, Coprinopsis cinerea, Coprinopsis cinerea ATCC 56838 [Kawai 2004, Genta 2007, Moura-Tamames 2009, Zhou 2015b]
- laminaritetraose + H2O -> ? (preferred substrate); Aplysia kurodai [Kumagai 2010]
- laminaritetraose + H2O -> D-glucose + ?; Rhizoctonia solani [Vijayendra 2009]
- laminaritetraose + H2O -> D-glucose + laminaribiose + laminaritriose; Porodisculus pendulus, Fungi imperfecti, Acremonium persicinum, Aspergillus phoenicis, Hordeum vulgare [Iwamuro 1985, Nagasaki 1977, Pitson 1995, Kasahara 1992, Kotake 1997]
- laminaritetraose + H2O -> D-glucose + laminaribiose + laminaritriose (121% of the activity with laminaran); Rasamsonia emersonii [OConnell 2011]
- laminaritetraose + H2O -> D-glucose + laminaribiose + laminaritriose (product: different combinations and amount of these products, depending on organism); Euglena gracilis, Helix pomatia, Trichoderma harzianum [Barras 1969a, Marshall 1975, Kitamoto 1987]
- laminaritriose + 2 H2O -> 3 D-glucose; Coprinopsis cinerea, Coprinopsis cinerea ATCC MYA-4618, Arcopilus cupreus [Zhou 2015a, Jiang 2017b]
- laminaritriose + 2 H2O -> 3 D-glucose (product: complete hydrolysis within 2 h to yield glucose); Arcopilus cupreus, Arcopilus cupreus Ame [Jiang 2017a]
- laminaritriose + H2O -> ?; Saccharomyces cerevisiae, Phanerodontia chrysosporium, Abracris flavolineata, Aplysia kurodai, Coprinopsis cinerea, Coprinopsis cinerea ATCC 56838 [Narumi 2001, Kawai 2004, Genta 2007, Kumagai 2010, Zhou 2015b]
- laminaritriose + H2O -> D-glucose + ?; Rhizoctonia solani [Vijayendra 2009]
- laminaritriose + H2O -> D-glucose + ? (product: 97% of the activity with laminaribiose); Rhizomucor miehei [Guo 2015]
- laminaritriose + H2O -> D-glucose + laminaribiose; Euglena gracilis, Trichoderma harzianum, Porodisculus pendulus, Acremonium persicinum, Hordeum vulgare, Coprinopsis cinerea, Coprinopsis cinerea ATCC MYA-4618 [Barras 1969a, Kitamoto 1987, Iwamuro 1985, Pitson 1995, Kotake 1997, Zhou 2015a]
- laminaritriose + H2O -> D-glucose + laminaribiose (115% of the activity with laminaran); Rasamsonia emersonii [OConnell 2011]
- laminaritriose + H2O -> D-glucose + laminaribiose (product: D-glucose only); Helix pomatia [Marshall 1975]
- lentinan + H2O -> ?; Lentinula edodes, Lentinula edodes SR-1 [Konno 2014]
- lichenan + H2O -> ?; Neurospora crassa, Gossypium hirsutum, Zea mays, Hordeum vulgare [Hiura 1986, Bucheli 1985, Huber 1982, Kotake 1997]
- lichenin + H2O -> D-glucose; Euglena gracilis, Helix pomatia [Barras 1969a, Marshall 1975]
- linear alpha-1,5-L-arabinan + H2O -> ?; Cellulomonas fimi, Cellulomonas fimi ATCC 484 [Yang 2015]
- luteose + H2O -> D-glucose; Helix pomatia [Marshall 1975]
- maltose + H2O -> 2 D-glucose; Gossypium hirsutum [Bucheli 1985]
- N,N'-diacetyl-chitobiose + H2O -> ?; Coccidioides immitis [Kruse 1992]
- N-acetyl-beta-D-galactosaminide + H2O -> ?; Coccidioides immitis [Kruse 1992]
- N-acetyl-beta-D-glucosaminide + H2O -> ?; Coccidioides immitis [Kruse 1992]
- neutral glucan + H2O -> D-glucose + laminaribiose (from Achlya); Achlya bisexualis [Xin Du; Mullins 1999]
- nigeran + H2O -> ?; Gossypium hirsutum [Bucheli 1985]
- o-nitrophenyl-beta-D-glucopyranoside + H2O -> o-nitrophenol + D-glucose; Gossypium hirsutum [Bucheli 1985]
- oligoglucosides from pachyman + H2O -> D-glucose; Euglena gracilis [Barras 1969a]
- p-nitrophenyl-beta-D-glucopyranoside -> p-nitrophenol + D-glucose; Saccharomyces cerevisiae, Achlya bisexualis, Coccidioides immitis, Hordeum vulgare [Cortat 1972, Sanchez 1982a, Sanchez 1982b, Xin Du; Mullins 1999, Kruse 1992, Hrmova 1996]
- p-nitrophenyl-beta-D-glucoside + H2O -> p-nitrophenol + beta-D-glucose (22% of activity compared to laminaran); Saccharomyces cerevisiae [Suzuki 2001]
- p-nitrophenyl-beta-D-glucoside -> D-glucose + nitrophenol + glucan; Naganishia diffluens, Schizosaccharomyces japonicus, Saccharomyces cerevisiae, Candida albicans, Gossypium hirsutum, Zea mays, Kluyveromyces aestuarii, Hordeum vulgare [Dabbagh 1974, Fleet 1975, Nebreda 1986, Molina 1987, Cenamor 1987, Bucheli 1985, Huber 1982, Lachance 1977, Kotake 1997]
- p-nitrophenyl-beta-D-glucoside -> D-glucose + nitrophenol + glucan (product: incompletely degraded); Saccharomyces cerevisiae [Ramirez 1989]
- pachyman + H2O -> D-glucose; Euglena gracilis, Helix pomatia, Schizosaccharomyces japonicus, Neurospora crassa, Gossypium hirsutum, Basidiomycota, Basidiomycota QM806, Fungi imperfecti, Acremonium persicinum, Aspergillus phoenicis [Barras 1969a, Marshall 1975, Fleet 1975, Hiura 1986, Bucheli 1985, Nanjo 1984, Nagasaki 1977, Pitson 1995, Kasahara 1992]
- paramylon + H2O -> D-glucose; Euglena gracilis [Barras 1969a]
- pendulan + H2O -> D-glucose; Porodisculus pendulus [Iwamuro 1985]
- periodate-oxidized and reduced laminarin -> glycerol + glycoaldehyde + D-glucose (periodate-oxidized and reduced); Basidiomycota, Basidiomycota QM806, Acremonium persicinum [Nelson 1975, Pitson 1995]
- phosphoglucan + H2O -> ?; Achlya bisexualis [Xin Du; Mullins 1999]
- polydatin + H2O -> D-glucose + 3,4',5-trihydroxystilbene; Wickerhamomyces anomalus [Schwentke 2014]
- pullulan + H2O -> ?; Gossypium hirsutum [Bucheli 1985]
- purified cell wall from Rhizoctonia solani + H2O -> ? (25% of activity compared to laminarin); Trichoderma asperellum [Bara 2003]
- pustulan + H2O -> ?; Lentinula edodes, Lentinula edodes SR-1 [Konno 2014]
- pustulan + H2O -> ? (41% of activity compared to laminaran); Saccharomyces cerevisiae [Suzuki 2001]
- pustulan + H2O -> D-glucose; Schizosaccharomyces japonicus, Saccharomyces cerevisiae, Neurospora crassa, Gossypium hirsutum, Trichoderma reesei, Kluyveromyces aestuarii, Hordeum vulgare [Fleet 1975, Nebreda 1986, Cenamor 1987, Hiura 1986, Bucheli 1985, Sanchez 1982a, Bamforth 1980, Lachance 1977, Kotake 1997]
- salicin + H2O -> ?; Saccharomyces cerevisiae, Neurospora crassa [Cenamor 1987, Hiura 1986]
- salicin + H2O -> D-glucose + 2-hydroxymethylphenol; Wickerhamomyces anomalus [Schwentke 2014]
- schizophyllan + H2O -> D-glucose + gentiobiose; Porodisculus pendulus, Acremonium persicinum [Iwamuro 1985, Pitson 1995]
- scleroglucan + H2O -> ?; Acremonium persicinum [Pitson 1995]
- sclerotan + H2O -> D-glucose + gentiobiose (glucan from Sclerotinia sclerotiorum cell wall); Trichoderma viride, Paraphaeosphaeria minitans [Jones 1974]
- sophorose + H2O -> 2 beta-D-glucose; Gossypium hirsutum [Bucheli 1985]
- sugar beet arabinan + H2O -> ?; Cellulomonas fimi, Cellulomonas fimi ATCC 484 [Yang 2015]
- wheat flour arabinoxylan + H2O -> ?; Cellulomonas fimi, Cellulomonas fimi ATCC 484 [Yang 2015]
- zymosan A + H2O -> D-glucose + ? (45% of the activity with laminarin); Arcopilus cupreus [Jiang 2017a]
- zymosan A + H2O -> D-glucose + ? (45.4% of the activity with laminarin); Arcopilus cupreus [Jiang 2017b]

References:
[Boucaud 1987] Boucaud, J.; Bigot, J.; Devaux, J. Partial purification and characterization of exo- and endo-1,3-beta-D glucanases from Atriplex leaf tissues, their involvement in cell extension growth and the effects of salinity (1987), J. Plant Physiol., 128, 337-349.
[Bielecki 1984] Bielecki, S.; Antczak, T.; Galas, E. beta-1,3-Glucanase from Streptomyces sp. 1228 (1984), Eur. Congr. Biotechnol., 2, 489-496.
[Barras 1969a] Barras, D.R.; Stone, B.A. II. Purification and properties of the beta-1,3-glucan exo-hydrolase (1969), Biochim. Biophys. Acta, 191, 342-353.
[Barras 1969b] Barras, D.R.; Stone, B.A. I. The Nature of the hydrolases (1969), Biochim. Biophys. Acta, 191, 329-341.
[Cortat 1972] Cortat, M.; Matile, P.; Wiemken, A. Isolation of glucanase-containing vesicles from budding Yeast (1972), Arch. Mikrobiol., 82, 189-205.
[Jones 1974] Jones, D.; Gordon, A.H.; Bacon, J.S.D. Co-operative action by endo- and exo-beta-(1-3)-glucanases from parasitic fungi in the degradation of cell-wall glucans of Sclerotinia sclerotiorum (Lib.) de Bary (1974), Biochem. J., 140, 47-55.
[Dabbagh 1974] Dabbagh, R.; Conant, N.F.; Burns, R.O. Effect of temperature on saprophytic cryptococci: observations relating to wall biosynthesis at non-permissive growth temperatures (1974), J. Gen. Microbiol., 85, 190-202.
[Marshall 1975] Marshall, J.J.; Grand, R.J.A. Comparative studies on beta-glucan hydrolases. Isolation and characterization of an exo(1 yields 3)-beta-glucanase from the snail, Helix pomatia (1975), Arch. Biochem. Biophys., 167, 165-175.
[Nelson 1975] Nelson, T.E. The attack mechanism of an exo-1,3-beta-glucosidase from Basidiomycete sp. QM 806 (1975), Biochim. Biophys. Acta, 377, 139-145.
[Fleet 1975] Fleet, G.H.; Phaff, H.J. Glucanases in Schizosaccharomyces. Isolation and properties of an exo-beta-glucanase from the cell extracts and culture fluid of Schizosaccharomyces japonicus var. Versatilis (1975), Biochim. Biophys. Acta, 401, 318-332.
[Nebreda 1986] Nebreda, A.R.; Villa, T.G.; Villanueva, J.R.; del Rey, F. Cloning of genes related to exo-beta-glucanase production in Saccharomyces cerevisiae: characterization of an exo-beta-glucanase structural gene (1986), Gene, 47, 245-259.
[Ramirez 1989] Ramirez, M.; Hernandez, L.M.; Larriba, G. A similar protein portion for two exoglucanases secreted by Saccharomyces cerevisiae (1989), Arch. Microbiol., 151, 391-389.
[Molina 1989] Molina, M.; Cenamor, R.; Sanchez, M.; Nobela, C. Purification and some properties of Candida albicans exo-1,3-beta-glucanase (1989), J. Gen. Microbiol., 135, 309-314.
[Kitamoto 1987] Kitamoto, Y.; Kono, R.; Shimotori, A.; Mori, N.; Ichikawa, Y. Purification and some properties of an exo-beta-1,3-glucanase from Trichoderma harzianum (1987), Agric. Biol. Chem., 51, 3385-3386.
[Ryan 1987] Ryan, E.M.; Ward, O.P. Studies on the production and properties of the yeast lytic enzyme of Basidiomycete sp. QM806 (1987), Biotechnol. Lett., 9, 405-410.
[Molina 1987] Molina, M.; Cenamor, R.; Nobela, C. exo-1,3-beta-Glucanase activity in Candida albicans: effect of the yeast-to-mycelium transition (1987), J. Gen. Microbiol., 133, 609-617.
[Cenamor 1987] Cenamor, R.; Molina, M.; Galdona, J.; Sanchez, M.; Nombela, C. Production and secretion of Saccharomyces cervisiae beta-glucanases: Differences between protoplast and periplasmic enzymes (1987), J. Gen. Microbiol., 133, 619-628.
[Jeffcoat 1987] Jeffcoat, R.; Kirkwood, S. Implication of histidine at the active site of exo-beta-(1-3)-D-glucanase from Basidiomycete sp. QM 806 (1987), J. Biol. Chem., 262, 1088-1091.
[Hiura 1986] Hiura, N.; Kobayashi, M.; Nakajima, T.; Matsuda, K. Purification and some properties of two wall-associated (beta1,3)glucanases from Neurospora crassa cells (1986), Agric. Biol. Chem., 50, 2461-2467.
[Bucheli 1985] Bucheli, P.; Durr, M.; Buchala, A.J.; Meier, H. beta-Glucanases in developing cotton (Gossypium hirsutum L.) fibres (1985), Planta, 166, 530-536.
[Iwamuro 1985] Iwamuro, Y.; Aoki, M.; Mikami, Y. Purification and some properties of an exo-beta-1,3-glucanase from Porodisculus pendulus (1985), J. Ferment. Technol., 63, 405-409.
[Lienart 1985] Lienart, Y.; Barnoud, F. beta-D-Glucan-hydrolase actvities in pure cell-wall-enriched fractions from Valerianella olitoria cells (1985), Planta, 165, 68-75.
[Nanjo 1984] Nanjo, F.; Usui, T.; Suzuki, T. Mode of action of an exo-beta-(1,3)-D-glucanase on the laminaran from Eisenia bicyclis (1984), Agric. Biol. Chem., 48, 1523-1532.
[Sanchez 1982a] Sanchez, A.; Villanueva, J.R.; Villa, T.G. Effect of tunicamycin on exo-1,3-beta-D-glucanase synthesis and secretion by cells and protoplasts of Saccharomyces cerevisiae (1982), J. Gen. Microbiol., 128, 3051-3060.
[Huber 1982] Huber, D.J.; Nevins, D.J. Exoglucanases from Zea mays L. seedlings: their role in beta-D-glucan hydrolysis and their potential role in extension growth (1982), Planta, 155, 467-472.
[Sanchez 1982b] Sanchez, A.; Nebreda, A.R.; Villa, T.G. Self-associating properties of yeast exo-beta-glucanases are dependent on the ionic strength (1982), FEBS Lett., 145, 213-216.
[Talbot 1982] Talbot, C.F.; Vacquier, V.D. The purification and characterization of an exo-beta (1,3)-glucanohydrolase from sea urchin eggs (1982), J. Biol. Chem., 257, 742-746.
[Huber 1981] Huber, D.J.; Nevins, D.J. Partial purification of endo- and exo-beta-D-glucanase enzymes from Zea mays L. seedlings and their involvement in cell-wall autohydrolysis (1981), Planta, 151, 206-214.
[Bamforth 1980] Bamforth, C.W. The adaptability, purification and properties of exo-beta 1,3-glucanase from the fungus Trichoderma reesei (1980), Biochem. J., 191, 863-866.
[Yokotsuka 1978] Yokotsuka, K.; Kakehashi, Y.; Oyama, S.; Kato, A.; Akatsuka, S.; Yoshitake, S.; Kushida, T. Production and properties of lytic enzyme and exo-beta-1,3-glucanase from Streptomyces murinus (1978), J. Ferment. Technol., 56, 599-605.
[Lachance 1977] Lachance, M.A.; Villa, T.G.; Phaff, H.J. Purification and partial characterization of an exo-beta-glucanase from the yeast Kluyveromyces aestaurii (1977), Can. J. Biochem., 55, 1001-1006.
[Nagasaki 1977] Nagasaki, S.; Saito, K.; Yamamoto, S. Purification and characterization of an exo beta-1,3-glucanase from a Fungi imperfecti (1977), Agric. Biol. Chem., 41, 493-502.
[Villa 1976] Villa, T.G.; Notario, V.; Benitez, T.; Villanueva, J.R. Purification of an exo-1,3-beta-glucanase from Candida utilis (1976), Can. J. Biochem., 54, 927-934.
[Xin Du; Mullins 1999] Xin Du; Mullins, J.T. Glucan 1,3-beta-glucosidase activities of Achlya bisexualis: synthesis and properties (1999), Mycologia, 91, 353-358.
[Kruse 1992] Kruse, D.; Cole, G.T. A seroreactive 120-kilodalton beta-1,3-glucanase of Coccidioides immitis which may participate in spherule morphogenesis (1992), Infect. Immun., 60, 4350-4363.
[Lorito 1994] Lorito, M.; hayes, C.K.; Di Pietro, A.; Woo, S.L.; Harman, G.E. Purification, characterization, and synergistic activity of a glucan 1,3-beta-glucosidase and an N-acetyl-beta-glucosaminidase from Trichoderma harzianum. (1994), Phytopathology, 84, 398-405.
[Pitson 1995] Pitson, S.M.; Seviour, R.J.; McDougall, B.M.; Woodward, J.R.; Stone, B.A. Purification and characterization of three extracellular (1,3)-beta-D-glucan glucohydrolases from the filamentous fungus Acremonium persicinum (1995), Biochem. J., 308, 733-741.
[Kasahara 1992] Kasahara, S.; Nakajima, T.; Miyamoto, C.; Wada, K.; Furuichi, Y.; Ichishima, E. Characterization and mode of action of exo-1,3-beta-D-glucanase from Aspergillus saitoi (1992), J. Ferment. Bioeng., 74, 238-240.
[Hrmova 1996] Hrmova, M.; Harvey, A.J.; Wang, J.; Shirley, N.J.; Jones, G.P.; Stone, B.A.; Hoj, P.B.; Fincher, G.B. Barley beta-D-glucan exohydrolases with beta-D-glucosidase activity (1996), J. Biol. Chem., 271, 5277-5286.
[Kotake 1997] Kotake, T.; Nakagawa, N.; Takeda, K.; Sakurai, N. Purification an characterization of wall-bound exo-1,3-beta-D-glucanase from barley (Hordeum vulgare L.) seedlings (1997), Plant Cell Physiol., 38, 194-200.
[Suzuki 2001] Suzuki, K.; Yabe, T.; Maruyama, Y.; Abe, K.; Nakajima, T. Characterization of recombinant yeast exo-beta-1,3-glucanase (Exg 1p) expressed in Escherichia coli cells (2001), Biosci. Biotechnol. Biochem., 65, 1310-1314.
[Kulminskaya 2001] Kulminskaya, A.A.; Thomsen, K.K.; Shabalin, K.A.; Sidorenko, I.A.; Eneyskaya, E.V.; Savel'ev, A.N.; Neustroev, K.N. Isolation, enzymatic properties, and mode of action of an exo-1,3-beta-glucanase from Trichoderma viride (2001), Eur. J. Biochem., 268, 6123-6131.
[Bara 2003] Bara, M.T.; Lima, A.L.; Ulhoa, C.J. Purification and characterization of an exo-beta-1,3-glucanase produced by Trichoderma asperellum (2003), FEMS Microbiol. Lett., 219, 81-85.
[Narumi 2001] Narumi, T.; Suzuki, Y.; Rokushika, S.; Ohnishi, M. Cellular exo-1,3-beta-glucanase from baker's yeast Saccharomyces cerevisiae: purification, and the molecular and catalytic characterization (2001), J. Biol. Macromol., 1, 68-73.
[Sun 2006] Sun, H.; Yang, J.; Lin, C.; Huang, X.; Xing, R.; Zhang, K.Q. Purification and properties of a beta-1,3-glucanase from Chaetomium sp. that is involved in mycoparasitism (2006), Biotechnol. Lett., 28, 131-135.
[Kawai 2004] Kawai, R.; Igarashi, K.; Kitaoka, M.; Ishii, T.; Samejima, M. Kinetics of substrate transglycosylation by glycoside hydrolase family 3 glucan (1-->3)-beta-glucosidase from the white-rot fungus Phanerochaete chrysosporium (2004), Carbohydr. Res., 339, 2851-2857.
[Martin 2006] Martin, K.L.; McDougall, B.M.; Unkles, S.E.; Seviour, R.J. The three beta-1,3-glucanases from Acremonium blochii strain C59 appear to be encoded by separate genes (2006), Mycol. Res., 110, 66-74.
[Genta 2007] Genta, F.A.; Dumont, A.F.; Marana, S.R.; Terra, W.R.; Ferreira, C. The interplay of processivity, substrate inhibition and a secondary substrate binding site of an insect exo-beta-1,3-glucanase (2007), Biochim. Biophys. Acta, 1774, 1079-1091.
[Kawai 2006] Kawai, R.; Igarashi, K.; Samejima, M. Gene cloning and heterologous expression of glycoside hydrolase family 55 beta-1,3-glucanase from the basidiomycete Phanerochaete chrysosporium (2006), Biotechnol. Lett., 28, 365-371.
[Xu 2006] Xu, Z.; Shih, M.C.; Poulton, J.E. An extracellular Xu, Z.; Shih, M.C.; Poulton, J.E.: An extracellular exo-beta-(1,3)-glucanase from Pichia pastoris: purification, characterization, molecular cloning, and functional expression (2006), Protein Expr. Purif., 47, 118-127.
[Li 2007] Li, H.; Chen, J.; Li, A.; Li, D. Purification and partial characterization of beta-1,3-glucanase from Chaetomium thermophilum (2007), World J. Microbiol. Biotechnol., 23, 1297-1303.
[Aktuganov 2008] Aktuganov, G.; Melentjev, A.; Galimzianova, N.; Khalikova, E.; Korpela, T.; Susi, P. Wide-range antifungal antagonism of Paenibacillus ehimensis IB-X-b and its dependence on chitinase and beta-1,3-glucanase production (2008), Can. J. Microbiol., 54, 577-587.
[Vijayendra 2009] Vijayendra, S.V.; Kashiwagi, Y. Characterization of a new acid stable exo-beta-1,3-glucanase of Rhizoctonia solani and its action on microbial polysaccharides (2009), Int. J. Biol. Macromol., 44, 92-97.
[Marcello 2008] Marcello, C.M.; Steindorff, A.S.; da Silva, S.P.; Silva, R.D.; Mendes Bataus, L.A.; Ulhoa, C.J. Expression analysis of the exo-beta-1,3-glucanase from the mycoparasitic fungus Trichoderma asperellum (2008), Microbiol. Res., 165, 75-81.
[Peng 2009] Peng, Y.; Chi, Z.M.; Wang, X.H.; Li, J. Purification and molecular characterization of exo-beta-1,3-glucanases from the marine yeast Williopsis saturnus WC91-2 (2009), Appl. Microbiol. Biotechnol., 85, 85-94.
[Kumagai 2010] Kumagai, Y.; Ojima, T. Isolation and characterization of two types of beta-1,3-glucanases from the common sea hare Aplysia kurodai (2010), Comp. Biochem. Physiol. B, 155, 138-144.
[Moura-Tamames 2009] Moura-Tamames, S.A.; Ramos, M.J.; Fernandes, P.A. Modelling beta-1,3-exoglucanase-saccharide interactions: structure of the enzyme-substrate complex and enzyme binding to the cell wall (2009), J. Mol. Graph. Model., 27, 908-920.
[Peng 2011] Peng, Y.; Liu, G.L.; Yu, X.J.; Wang, X.H.; Jing, L.; Chi, Z.M. Cloning of exo-beta-1,3-glucanase gene from a marine yeast Williopsis saturnus and its overexpression in Yarrowia lipolytica (2011), Mar. Biotechnol., 13, 193-204.
[Ooi 2009] Ooi, T.; Sato, H.; Matsumoto, K.; Taguchi, S. A unique post-translational processing of an exo-beta-1,3-glucanase of Penicillium sp. KH10 expressed in Aspergillus oryzae (2009), Protein Expr. Purif., 67, 126-131.
[OConnell 2011] OConnell, E.; Piggott, C.; Tuohy, M. Purification of exo-1,3-beta-glucanase, a new extracellular glucanolytic enzyme from Talaromyces emersonii (2011), Appl. Microbiol. Biotechnol., 89, 685-696.
[Patrick 2010] Patrick, W.M.; Nakatani, Y.; Cutfield, S.M.; Sharpe, M.L.; Ramsay, R.J.; Cutfield, J.F. Carbohydrate binding sites in Candida albicans exo-beta-1,3-glucanase and the role of the Phe-Phe clamp at the active site entrance (2010), FEBS J., 277, 4549-4561.
[Fu 2013] Fu, H.; Feng, J.; Aboukhaddour, R.; Cao, T.; Hwang, S.F.; Strelkov, S.E. An exo-1,3-beta-glucanase GLU1 contributes to the virulence of the wheat tan spot pathogen Pyrenophora tritici-repentis (2013), Fungal Biol., 117, 673-681.
[Konno 2014] Konno, N.; Nakade, K.; Nishitani, Y.; Mizuno, M.; Sakamoto, Y. Lentinan degradation in the Lentinula edodes fruiting body during postharvest preservation is reduced by downregulation of the exo-beta-1,3-glucanase EXG2 (2014), J. Agric. Food Chem., 62, 8153-8157.
[Jiang 2017a] Jiang, C.; Song, J.; Cong, H.; Zhang, J.; Yang, Q. Expression and characterization of a novel antifungal exo-beta-1,3-glucanase from Chaetomium cupreum (2017), Appl. Biochem. Biotechnol., 182, 261-275.
[Guo 2015] Guo, Y.; Yan, Q.; Yang, Y.; Yang, S.; Liu, Y.; Jiang, Z. Expression and characterization of a novel beta-glucosidase, with transglycosylation and exo-beta-1,3-glucanase activities, from Rhizomucor miehei (2015), Food Chem., 175, 431-438.
[Yang 2015] Yang, Y.; Zhang, L.; Guo, M.; Sun, J.; Matsukawa, S.; Xie, J.; Wei, D. Novel alpha-L-arabinofuranosidase from Cellulomonas fimi ATCC 484 and its substrate-specificity analysis with the aid of computer (2015), J. Agric. Food Chem., 63, 3725-3733.
[Lim 2016] Lim, Y.; Kim, B.; Kim, S.; So, J.; Kim, W. Molecular cloning and functional expression of extracellular exo-beta-(1,3)-glucanase from Candida fermentati SI (2016), Microbiol. Biotechnol. Lett., 44, 317-323.
[Zhou 2015a] Zhou, Y.; Zhang, W.; Liu, Z.; Wang, J.; Yuan, S. Purification, characterization and synergism in autolysis of a group of 1,3-beta-glucan hydrolases from the pilei of Coprinopsis cinerea fruiting bodies (2015), Microbiology, 161, 1978-1989.
[Keeratijarut 2015] Keeratijarut, A.; Lohnoo, T.; Rujirawat, T.; Yingyong, W.; Kalambaheti, T.; Miller, S.; Phuntumart, V.; Krajaejun, T. The immunoreactive exo-1,3-beta-glucanase from the pathogenic oomycete Pythium insidiosum is temperature regulated and exhibits glycoside hydrolase activity (2015), PLoS ONE, 10, e0135239.
[Schwentke 2014] Schwentke, J.; Sabel, A.; Petri, A.; Koenig, H.; Claus, H. The yeast Wickerhamomyces anomalus AS1 secretes a multifunctional exo-beta-1,3-glucanase with implications for winemaking (2014), Yeast, 31, 349-359.
[Jiang 2017b] Jiang, C.; Song, J.; Cong, H.; Zhang, J.; Yang, Q. Expression and characterization of a novel antifungal Exo-beta-1,3-glucanase from Chaetomium cupreum (2017), Appl. Biochem. Biotechnol., 182, 261-275 .
[Papageorgiou 2017] Papageorgiou, A.C.; Chen, J.; Li, D. Crystal structure and biological implications of a glycoside hydrolase family 55 beta-1,3-glucanase from Chaetomium thermophilum (2017), Biochim. Biophys. Acta, 1865, 1030-1038 .
[Zhou 2015b] Zhou, Y.; Zhang, W.; Liu, Z.; Wang, J.; Yuan, S. Purification, characterization and synergism in autolysis of a group of 1,3-beta-glucan hydrolases from the pilei of Coprinopsis cinerea fruiting bodies (2015), Microbiology, 161, 1978-1989 .